# 2,3-bisphosphoglycerate-dependent phosphoglycerate mutase (gene GPMA, UniProt A6L9K8, HMDBP13321); also called BPG-dependent PGAM, PGAM, Phosphoglyceromutase, dPGM

Organism: Parabacteroides distasonis ATCC 8503
EC: 5.4.2.11
Specific function: Catalyzes the interconversion of 2-phosphoglycerate and 3-phosphoglycerate.
Domains: PGAM (PF00300)

## Pathways
Biosynthesis of amino acids (map01230); Biosynthesis of secondary metabolites (map01110); Carbon metabolism (map01200); Glycine, serine and threonine metabolism (map00260); glycolysis; Glycolysis / Gluconeogenesis (map00010); Methane metabolism (map00680); Microbial metabolism in diverse environments (map01120)

## Gene Ontology
Biological process: gluconeogenesis; glycolysis
Molecular function: 2,3-bisphosphoglycerate-dependent phosphoglycerate mutase activity

## References
PMID 17579514